MNXR167816: reaction in the MetaNetX namespace

Reaction: (9Z)-octadecenoate + 1',3'-bis-[1-(9Z-octadecenoyl)-sn-glycero-3-phospho]-glycerol + H(+) = 1'-[1,2-di-(9Z-octadecenoyl)-sn-glycero-3-phospho]-3'-[1-(9Z-octadecenoyl)-sn-glycero-3-phospho]-glycerol + H2O
Mass and charge balanced.

The same reaction in each source database:
- Rhea 40467: 1'-[1,2-di-(9Z-octadecenoyl)-sn-glycero-3-phospho]-3'-[1-(9Z-octadecenoyl)-sn-glycero-3-phospho]-glycerol + H2O = 1',3'-bis-[1-(9Z-octadecenoyl)-sn-glycero-3-phospho]-glycerol + (9Z)-octadecenoate + H(+)
